Qinggan Huoxue Recipe Alleviates Alcoholic Liver Injury by Suppressing Endoplasmic Reticulum Stress Through LXR-LPCAT3
Qinggan Huoxue Recipe Alleviates Alcoholic Liver Injury by Suppressing Endoplasmic Reticulum Stress Through LXR-LPCAT3. Yifei Lu, et al. Front Pharmacol. 2022;13:824185. PMC9009225, F5

Schematic diagram of the mechanism of QGHXR regulating the LXRα-LPCAT3 signaling pathway. It was created in the website www.BioRender.com. QGHXR: Qinggan Huoxue Recipe group; LPCAT3: lysophosphatidylcholine acyltransferase 3; LXR α: liver X receptor alpha; PERK: protein kinase R-like ER kinase; eIF2α: eukaryotic translation initiation factor 2α; ATF6: activating transcription factor 6; IRE1: inositol-requiring enzyme 1; XBP1: X-box-binding protein 1; ATF4: activating transcription factor 4; CHOP: C/EBP homologous protein.

Candidate Homo sapiens genes, from OCR of the figure and alias matching: LPCAT3, ATF6, ATF1, EIF2A, XBP1
Candidate Mus musculus genes, from OCR of the figure and alias matching: Lpcat3, Atf6, Atf1, Eif2a, Xbp1
